Regulon: ModE regulon
Organism: Photobacterium profundum SS9
Source: RegPrecise 3
Regulator type: Transcription factor
Regulation mode: repressor (activator)
Size: 3 genes in 1 operons
Method: comparative genomics reconstruction; positions are relative to the first gene's start codon
Biological process: Molybdenum homeostasis
Effector: Molybdate
Regulator family: ModE
Regulator locus tag: PBPRB1554
Regulog: ModE - Vibrionales

Regulated operons:
- modA-modB-modC. Site: CGATATGTAGTAAGGTATATATCG at -50 (score 7.3). Genes: modA (PBPRB1349): Molybdate ABC transporter, substrate-binding protein; modB (PBPRB1348): Molybdate ABC transporter, permease protein; modC (PBPRB1347): Molybdate ABC transporter, ATP-binding protein.
